The DUF1761 (DUF1761) Family (TC 9.B.401)

Transporter Classification Database family. Class 9: Incompletely Characterized Transport Systems; subclass 9.B: Putative transport proteins.

The DUF1761 (DUF1761) Family

This family consists of proteins of about 120 - 140 aas and 4 TMSs in a 1 + 2 + 1 or 1 + 3 TMS arrangement. Members are found in archaea and bacteria.